# cyclic-guanylate-specific phosphodiesterase
EC 3.1.4.52
Class: Hydrolases > Acting on ester bonds > Phosphoric-diester hydrolases
Systematic name: cyclic bis(3'->5')diguanylate 3'-guanylylhydrolase
Also called: cyclic bis(3'->5')diguanylate phosphodiesterase; c-di-GMP-specific phosphodiesterase; c-di-GMP phosphodiesterase; phosphodiesterase (misleading); phosphodiesterase A1; PDEA1; VieA

Reaction
  cyclic di-3',5'-guanylate + H2O = 5'-phosphoguanylyl(3'->5')guanosine

Reactions in KEGG
  3',5'-Cyclic diGMP + H2O <=> 5'-Phosphoguanylyl(3'->5')guanosine (R08991)

Substrates
  cyclic di-3',5'-guanylate; H2O

Products
  5'-phosphoguanylyl(3'->5')guanosine

Comment
  Requires Mg2+ or Mn2+ for activity and is inhibited by Ca2+ and Zn2+. Contains a heme unit. This enzyme linearizes cyclic di-3',5'-guanylate, the product of EC 2.7.7.65, diguanylate cyclase and an allosteric activator of EC 2.4.1.12, cellulose synthase (UDP-forming), rendering it inactive [1]. It is the balance between these two enzymes that determines the cellular level of c-di-GMP [1].

Orthologs
  c-di-GMP phosphodiesterase (K26148): E. coli pdeB, pdeI, pdeG, pdeN, pdeC
  c-di-GMP phosphodiesterase (rocS, K20965)
  c-di-GMP-specific phosphodiesterase (dos, pdeO, K13243): E. coli dosP
  c-di-GMP-specific phosphodiesterase (pdeA, K13245)
  c-di-GMP phosphodiesterase (bifA, K21024)
  c-di-GMP phosphodiesterase Gmr (gmr, pdeR, K14051): E. coli pdeR
  c-di-GMP phosphodiesterase (adrB, pdeD, K21090): E. coli pdeD
  c-di-GMP phosphodiesterase (vieA, K13246)
  c-di-GMP phosphodiesterase (cdgC, K20962)
  c-di-GMP phosphodiesterase (mbaA, K20966)
  c-di-GMP phosphodiesterase (cdgJ, K07181)
  c-di-GMP phosphodiesterase (pdeH, K21086): E. coli pdeH
  c-di-GMP phosphodiesterase (K26149): E. coli pdeA, pdeF, pdeK
  c-di-GMP phosphodiesterase (cdpA, K20964)
  c-di-GMP phosphodiesterase (acgA, K20963)
  c-di-GMP-specific phosphodiesterase (pdeL, K13244): E. coli pdeL

History
  EC 3.1.4.52 created 2008

References
  Chang AL et al. Phosphodiesterase A1, a regulator of cellulose synthesis in Acetobacter xylinum, is a heme-based sensor. Biochemistry 40:3420-6 (2001) PMID:11297407
  Christen M et al. Identification and characterization of a cyclic di-GMP-specific phosphodiesterase and its allosteric control by GTP. J Biol Chem 280:30829-37 (2005) PMID:15994307
  Schmidt AJ et al. The ubiquitous protein domain EAL is a cyclic diguanylate-specific phosphodiesterase: enzymatically active and inactive EAL domains. J Bacteriol 187:4774-81 (2005) PMID:15995192
  Tamayo R et al. The EAL domain protein VieA is a cyclic diguanylate phosphodiesterase. J Biol Chem 280:33324-30 (2005) PMID:16081414
